Enzyme: pterocarpan synthase
EC 4.2.1.139
Class: Lyases > Carbon-oxygen lyases > Hydro-lyases
Systematic name: (4R)-4,2'-dihydroxyisoflavan hydro-lyase (pterocarpan-forming)
Also called: medicarpin synthase; medicarpan synthase; 7,2'-dihydroxy-4'-methoxyisoflavanol dehydratase; 2',7-dihydroxy-4'-methoxyisoflavanol dehydratase; DMI dehydratase; DMID; 2'-hydroxyisoflavanol 4,2'-dehydratase; PTS (gene name); 4'-methoxyisoflavan-2',4,7-triol hydro-lyase [(-)-medicarpin-forming]

## Reaction
  a (4R)-4,2'-dihydroxyisoflavan = a pterocarpan + H2O

## Reactions in KEGG
  7,2'-Dihydroxy-4'-methoxy-isoflavanol <=> Medicarpin + H2O (R07738)
  (4R)-4,2'-Dihydroxyisoflavan <=> Pterocarpan + H2O (R12307)

## Substrates
  (4R)-4,2'-dihydroxyisoflavan

## Products
  pterocarpan; H2O

## Pathways
  Isoflavonoid biosynthesis (map00943)
  Metabolic pathways (map01100)
  Biosynthesis of secondary metabolites (map01110)

## Comment
  The enzyme catalyses the formation of the additional ring in pterocarpan, the basic structure of phytoalexins produced by leguminous plants, including (-)-medicarpin, (+)-medicarpin, (-)-maackiain and (+)-maackiain. The enzyme requires that the hydroxyl group at C-4 of the substrate is in the (4R) configuration. The configuration of the hydrogen atom at C-3 determines whether the pterocarpan is the (+)- or (-)-enantiomer. The enzyme contains amino acid motifs characteristic of dirigent proteins.

## Orthologs
  pterocarpan synthase (PTS, K25075)

## History
  EC 4.2.1.139 created 2013, modified 2019

## References
  Guo L et al. The 'pterocarpan synthase' of alfalfa: association and co-induction of vestitone  reductase and 7,2'-dihydroxy-4'-methoxy-isoflavanol (DMI) dehydratase, the two final enzymes in medicarpin biosynthesis. FEBS Lett 356:221-5 (1994) PMID:7805842
  Guo L et al. Conversion of vestitone to medicarpin in alfalfa (Medicago sativa L.) is catalyzed by two independent enzymes. Identification, purification, and characterization of vestitone reductase and 7,2'-dihydroxy-4'-methoxyisoflavanol  dehydratase. J Biol Chem 269:22372-8 (1994) PMID:8071365
  Uchida K et al. The Missing Link in Leguminous Pterocarpan Biosynthesis is a Dirigent Domain-Containing Protein with Isoflavanol Dehydratase Activity. Plant Cell Physiol 58:398-408 (2017) PMID:28394400
